ERCC6
Type: protein
Organism: Homo sapiens
Identifier: Q03468
Protein name: DNA excision repair protein ERCC-6

Targets:
1. ERCC6 up-regulates the activity of RAD23B (indirect). PMID 24086043
2. ERCC6 up-regulates the activity of NEIL1 by binding. PMID 19179336
3. ERCC6 down-regulates the activity of APEX1 by binding. PMID 17567611
4. ERCC6 is a component of B-WICH complex (complex). PMID 21559432